NFAT5: innate immunity interactions
Curated in InnateDB. Organism: Homo sapiens.

- Complex of 3 interactors (phosphorylation reaction; Ptpn6 as enzyme, NFAT5 as enzyme target). in-gel kinase assay, PMID 20351292
- Complex of 3 interactors (physical association). anti bait coimmunoprecipitation, hepatocyte, hepatoma cell line, PMID 20685965
- Complex of 3 interactors (physical association). anti tag coimmunoprecipitation, epithelial cell, embryonic kidney cell line, PMID 17148781
- Complex of 3 interactors (physical association). anti tag coimmunoprecipitation, epithelial cell, embryonic kidney cell line, PMID 20080774
- Complex of 3 interactors (physical association; AR dna). electrophoretic mobility supershift assay, epithelial cell, embryonic kidney cell line, PMID 20080774
- Complex of 3 interactors (physical association; PTPN6 dna). anti tag coimmunoprecipitation, epithelial cell, embryonic kidney cell line, PMID 20351292; anti bait coimmunoprecipitation, PMID 20351292
- Complex of 3 interactors (physical association; S100A4 dna). chromatin immunoprecipitation assay, epithelial cell, colorectal adenocarcinoma cell line, PMID 21289293
- Complex of 3 interactors (physical association; SLC5A3 dna). chromatin immunoprecipitation assay, epithelial cell, colorectal adenocarcinoma cell line, PMID 17600221
- Complex of 3 interactors (physical association; TNF dna). unspecified method, PMID 8816436; unspecified method, PMID 16027109; chromatin immunoprecipitation assays, T cell, T-lymphocyte cell line, PMID 11485737; chromatin immunoprecipitation assay, T cell, T-lymphocyte cell line, PMID 11485737
- Complex of 3 interactors (physical interaction; Il4 dna). electrophoretic mobility shift assay, PMID 11485737
- Complex of 3 interactors (physical interaction; TNF dna). DNase I footprinting, PMID 16027109
- Complex of 3 interactors (transcriptional regulation; AKR1B1 dna). electrophoretic mobility supershift assay, mononuclear cell, peripheral blood, PMID 16644704
- Complex of 3 interactors (transcriptional regulation; CYP2E1 dna). electrophoretic mobility supershift assay, hepatocyte, hepatoma cell line, PMID 17440116
- Complex of 3 interactors (transcriptional regulation; CYP3A7 dna). electrophoretic mobility supershift assay, epithelial cell, colorectal adenocarcinoma cell line, PMID 17600221; chromatin immunoprecipitation assay, epithelial cell, colorectal adenocarcinoma cell line, PMID 17600221